MNXR206632: reaction in the MetaNetX namespace

Reaction: (2E,9Z,12Z,15Z,18Z,21Z)-tetracosahexaenoyl-CoA + H2O = 3(S)-hydroxy-tetracosa-9,12,15,18,21-all-cis-pentaenoyl-CoA
Mass and charge balanced.
Compounds:
- (2E,9Z,12Z,15Z,18Z,21Z)-tetracosahexaenoyl-CoA (MNXM1102106; chebi:76464), C45H66N7O17P3S, charge -4, SMILES CC/C=C\C/C=C\C/C=C\C/C=C\C/C=C\CCCCC/C=C/C(=O)SCCNC(=O)CCNC(=O)[C@H](O)C(C)(C)COP(=O)([O-])OP(=O)([O-])OC[C@H]1O[C@@H](N2C=NC3=C2N=CN=C3N)[C@H](O)[C@@H]1OP(=O)([O-])[O-]
- H2O (WATER; mnx:WATER), H2O, charge 0, SMILES [H]O[H]
- 3(S)-hydroxy-tetracosa-9,12,15,18,21-all-cis-pentaenoyl-CoA (MNXM1560348; vmhM:CE4818), C45H68N7O18P3S, charge -4, SMILES CCC=CCC=CCC=CCC=CCC=CCCCCCC(O)CC(=O)SCCN=C([O-])CCN=C([O-])C(O)C(C)(C)COP(=O)(O)OP(=O)(O)OCC1OC(N2C=NC3=C(N)N=CN=C32)C(O)C1OP(=O)([O-])[O-]

The same reaction in each source database:
- VMH RE3126C: 3(S)-hydroxy-tetracosa-9,12,15,18,21-all-cis-pentaenoyl-CoA => Water + 2-trans-9,12,15,18,21-all-cis-tetracosahexaenoyl-CoA
- VMH RE3126R: 3(S)-hydroxy-tetracosa-9,12,15,18,21-all-cis-pentaenoyl-CoA => Water + 2-trans-9,12,15,18,21-all-cis-tetracosahexaenoyl-CoA
